Pathway figure: The biosynthetic pathway of BH4
Paper: Ligand binding to the inhibitory and stimulatory GTP cyclohydrolase I/GTP cyclohydrolase I feedback regulatory protein complexes. Toshie Yoneyama, et al. Protein Sci. 2001 Apr;10(4):871-878. PMC2373977, F1
